Reaction: pregnenolone-sulfate sulfohydrolase
KEGG reaction R08942
Also called: steryl-sulfate sulfohydrolase

## Equation
Pregnenolone + Sulfate <=> 3beta-Hydroxypregn-5-en-20-one sulfate + H2O

## Compounds
H2O (C00001, H2O)
Sulfate (C00059, H2SO4)
Pregnenolone (C01953, C21H32O2)
3beta-Hydroxypregn-5-en-20-one sulfate (C18044, C21H32O5S)

## Substrate-product pairs
Pregnenolone / 3beta-Hydroxypregn-5-en-20-one sulfate (RC00231)

## Pathways
Steroid hormone biosynthesis (map00140)
Metabolic pathways (map01100)

## Enzymes
steryl-sulfatase (EC 3.1.6.2)

## Orthologs
steryl-sulfatase (STS, K01131): human STS
